1-hexadecanoyl-2-(9-oxononanoyl)-sn-glycero-3-phosphocholine (cpd40099) in ModelSEED biochemistry

formula C33H64NO9P, charge 0; SMILES CCCCCCCCCCCCCCCC(=O)OC[C@H](COP(=O)([O-])OCC[N+](C)(C)C)OC(=O)CCCCCCCC=O; InChIKey PPTNNIINSOQWCE-WJOKGBTCSA-N

Synonyms: (2R)-3-(hexadecanoyloxy)-2-[(9-oxononanoyl)oxy]propyl 2-(trimethylazaniumyl)ethyl phosphate; (7R)-4-hydroxy-N,N,N-trimethyl-10-oxo-7-[(9-oxononanoyl)oxy]-3,5,9-trioxa-4-phosphapentacosan-1-aminium 4-oxide; 1-O-palmitoyl-2-O-(9'-oxononanoyl)-sn-glycero-3-phosphocholine; 1-O-palmitoyl-2-O-(9-oxononanoyl)-sn-glycero-3-PC; 1-hexadecanoyl-2-(9'-oxononanoyl)glycerophosphocholine; 1-hexadecanoyl-2-(9-oxo-nonanoyl)-sn-glycero-3-phosphocholine; 1-hexadecanoyl-2-(9-oxononanoyl)glycerophosphocholine; 1-palmitoyl-2-(9'-oxononanoyl)-sn-glycero-3-phosphocholine

ChEBI 61042

Consumed in:
- H2O + 1-hexadecanoyl-2-(9-oxononanoyl)-sn-glycero-3-phosphocholine => H+ + 1-Palmitoylglycerophosphocholine + 9-Oxononanoic acid (rxn51337)
- NADPH + H+ + 1-hexadecanoyl-2-(9-oxononanoyl)-sn-glycero-3-phosphocholine <=> NADP + 1-hexadecanoyl-2-(9-hydroxynonanoyl)-sn-glycero-3-phosphocholine (rxn54504)
- H2O + 1-hexadecanoyl-2-(9-oxononanoyl)-sn-glycero-3-phosphocholine => H+ + Palmitate + 2-(9-oxononanoyl)-sn-glycero-3-phosphocholine (rxn55266)